methacrylaldehyde (part 19 of 27)
Homo sapiens, Comparative Toxicogenomics Database, MeSH C039175

- [Acrolein co-treated with methacrylaldehyde co-treated with alpha-pinene co-treated with Ozone] affects the expression of RAB43 mRNA (PMID 32699268)
- [Air Pollutants results in increased abundance of [Acrolein co-treated with methacrylaldehyde co-treated with alpha-pinene co-treated with Ozone]] which affects the expression of RAB43 mRNA (PMID 32699268)
- [Acrolein co-treated with methacrylaldehyde co-treated with alpha-pinene co-treated with Ozone] results in increased oxidation of RAB5C mRNA (PMID 32699268)
- [Acrolein co-treated with methacrylaldehyde co-treated with Ozone] results in increased oxidation of RAB5C mRNA (PMID 32845096)
- [Air Pollutants results in increased abundance of [Acrolein co-treated with methacrylaldehyde co-treated with alpha-pinene co-treated with Ozone]] which results in increased oxidation of RAB5C mRNA (PMID 32699268)
- [Acrolein co-treated with methacrylaldehyde co-treated with alpha-pinene co-treated with Ozone] results in increased expression of RABEP2 mRNA (PMID 32699268)
- [Air Pollutants results in increased abundance of [Acrolein co-treated with methacrylaldehyde co-treated with alpha-pinene co-treated with Ozone]] which results in increased expression of RABEP2 mRNA (PMID 32699268)
- [Acrolein co-treated with methacrylaldehyde co-treated with alpha-pinene co-treated with Ozone] results in increased oxidation of RABGGTA mRNA (PMID 32699268)
- [Air Pollutants results in increased abundance of [Acrolein co-treated with methacrylaldehyde co-treated with alpha-pinene co-treated with Ozone]] which results in increased oxidation of RABGGTA mRNA (PMID 32699268)
- [Acrolein co-treated with methacrylaldehyde co-treated with alpha-pinene co-treated with Ozone] results in increased oxidation of RAC2 mRNA (PMID 32699268)
- [Air Pollutants results in increased abundance of [Acrolein co-treated with methacrylaldehyde co-treated with alpha-pinene co-treated with Ozone]] which results in increased oxidation of RAC2 mRNA (PMID 32699268)
- [Acrolein co-treated with methacrylaldehyde co-treated with alpha-pinene co-treated with Ozone] results in increased oxidation of RACGAP1 mRNA (PMID 32699268)
- [Air Pollutants results in increased abundance of [Acrolein co-treated with methacrylaldehyde co-treated with alpha-pinene co-treated with Ozone]] which results in increased oxidation of RACGAP1 mRNA (PMID 32699268)
- [Acrolein co-treated with methacrylaldehyde co-treated with alpha-pinene co-treated with Ozone] results in decreased expression of and results in increased oxidation of RAD17 mRNA (PMID 32699268)
- [Acrolein co-treated with methacrylaldehyde co-treated with Ozone] results in decreased expression of RAD17 mRNA (PMID 32845096)
- [Air Pollutants results in increased abundance of [Acrolein co-treated with methacrylaldehyde co-treated with alpha-pinene co-treated with Ozone]] which results in decreased expression of and results in increased oxidation of RAD17 mRNA (PMID 32699268)
- [Acrolein co-treated with methacrylaldehyde co-treated with alpha-pinene co-treated with Ozone] results in increased oxidation of RAD23A mRNA (PMID 32699268)
- [Acrolein co-treated with methacrylaldehyde co-treated with Ozone] results in increased oxidation of RAD23A mRNA (PMID 32845096)
- [Air Pollutants results in increased abundance of [Acrolein co-treated with methacrylaldehyde co-treated with alpha-pinene co-treated with Ozone]] which results in increased oxidation of RAD23A mRNA (PMID 32699268)
- [Acrolein co-treated with methacrylaldehyde co-treated with alpha-pinene co-treated with Ozone] results in decreased expression of and results in increased oxidation of RAD50 mRNA (PMID 32699268)
- [Air Pollutants results in increased abundance of [Acrolein co-treated with methacrylaldehyde co-treated with alpha-pinene co-treated with Ozone]] which results in decreased expression of and results in increased oxidation of RAD50 mRNA (PMID 32699268)
- [Acrolein co-treated with methacrylaldehyde co-treated with alpha-pinene co-treated with Ozone] results in increased oxidation of RAD54B mRNA (PMID 32699268)
- [Air Pollutants results in increased abundance of [Acrolein co-treated with methacrylaldehyde co-treated with alpha-pinene co-treated with Ozone]] which results in increased oxidation of RAD54B mRNA (PMID 32699268)
- [Acrolein co-treated with methacrylaldehyde co-treated with alpha-pinene co-treated with Ozone] results in increased expression of RALGDS mRNA (PMID 32699268)
- [Air Pollutants results in increased abundance of [Acrolein co-treated with methacrylaldehyde co-treated with alpha-pinene co-treated with Ozone]] which results in increased expression of RALGDS mRNA (PMID 32699268)
- [Acrolein co-treated with methacrylaldehyde co-treated with alpha-pinene co-treated with Ozone] results in increased oxidation of RANBP3 mRNA (PMID 32699268)
- [Air Pollutants results in increased abundance of [Acrolein co-treated with methacrylaldehyde co-treated with alpha-pinene co-treated with Ozone]] which results in increased oxidation of RANBP3 mRNA (PMID 32699268)
- [Acrolein co-treated with methacrylaldehyde co-treated with alpha-pinene co-treated with Ozone] results in increased oxidation of RAP1B mRNA (PMID 32699268)
- [Air Pollutants results in increased abundance of [Acrolein co-treated with methacrylaldehyde co-treated with alpha-pinene co-treated with Ozone]] which results in increased oxidation of RAP1B mRNA (PMID 32699268)
- [Acrolein co-treated with methacrylaldehyde co-treated with alpha-pinene co-treated with Ozone] results in decreased expression of and results in increased oxidation of RAP1GDS1 mRNA (PMID 32699268)
- [Air Pollutants results in increased abundance of [Acrolein co-treated with methacrylaldehyde co-treated with alpha-pinene co-treated with Ozone]] which results in decreased expression of and results in increased oxidation of RAP1GDS1 mRNA (PMID 32699268)
- [Acrolein co-treated with methacrylaldehyde co-treated with alpha-pinene co-treated with Ozone] results in increased oxidation of RAPGEF6 mRNA (PMID 32699268)
- [Air Pollutants results in increased abundance of [Acrolein co-treated with methacrylaldehyde co-treated with alpha-pinene co-treated with Ozone]] which results in increased oxidation of RAPGEF6 mRNA (PMID 32699268)
- [Acrolein co-treated with methacrylaldehyde co-treated with Ozone] results in increased expression of RAPGEFL1 mRNA (PMID 32845096)
- [Acrolein co-treated with methacrylaldehyde co-treated with Ozone] results in decreased expression of RARG mRNA (PMID 32845096)
- [Acrolein co-treated with methacrylaldehyde co-treated with alpha-pinene co-treated with Ozone] results in increased expression of RAVER2 mRNA (PMID 32699268)
- [Air Pollutants results in increased abundance of [Acrolein co-treated with methacrylaldehyde co-treated with alpha-pinene co-treated with Ozone]] which results in increased expression of RAVER2 mRNA (PMID 32699268)
- [Acrolein co-treated with methacrylaldehyde co-treated with alpha-pinene co-treated with Ozone] results in increased oxidation of RB1 mRNA (PMID 32699268)
- [Air Pollutants results in increased abundance of [Acrolein co-treated with methacrylaldehyde co-treated with alpha-pinene co-treated with Ozone]] which results in increased oxidation of RB1 mRNA (PMID 32699268)
- [Acrolein co-treated with methacrylaldehyde co-treated with alpha-pinene co-treated with Ozone] results in increased expression of RBFOX2 mRNA (PMID 32699268)
- [Air Pollutants results in increased abundance of [Acrolein co-treated with methacrylaldehyde co-treated with alpha-pinene co-treated with Ozone]] which results in increased expression of RBFOX2 mRNA (PMID 32699268)
- [Acrolein co-treated with methacrylaldehyde co-treated with Ozone] results in decreased expression of RBM10 mRNA (PMID 32845096)
- [Acrolein co-treated with methacrylaldehyde co-treated with alpha-pinene co-treated with Ozone] results in increased expression of RBM14 mRNA (PMID 32699268)
- [Acrolein co-treated with methacrylaldehyde co-treated with Ozone] results in increased expression of RBM14 mRNA (PMID 32845096)
- [Air Pollutants results in increased abundance of [Acrolein co-treated with methacrylaldehyde co-treated with alpha-pinene co-treated with Ozone]] which results in increased expression of RBM14 mRNA (PMID 32699268)
- [Acrolein co-treated with methacrylaldehyde co-treated with alpha-pinene co-treated with Ozone] results in increased oxidation of RBM15 mRNA (PMID 32699268)
- [Air Pollutants results in increased abundance of [Acrolein co-treated with methacrylaldehyde co-treated with alpha-pinene co-treated with Ozone]] which results in increased oxidation of RBM15 mRNA (PMID 32699268)
- [Acrolein co-treated with methacrylaldehyde co-treated with alpha-pinene co-treated with Ozone] results in increased oxidation of RBM22 mRNA (PMID 32699268)
- [Air Pollutants results in increased abundance of [Acrolein co-treated with methacrylaldehyde co-treated with alpha-pinene co-treated with Ozone]] which results in increased oxidation of RBM22 mRNA (PMID 32699268)
- [Acrolein co-treated with methacrylaldehyde co-treated with alpha-pinene co-treated with Ozone] results in increased oxidation of RBM39 mRNA (PMID 32699268)
- [Air Pollutants results in increased abundance of [Acrolein co-treated with methacrylaldehyde co-treated with alpha-pinene co-treated with Ozone]] which results in increased oxidation of RBM39 mRNA (PMID 32699268)
- [Acrolein co-treated with methacrylaldehyde co-treated with alpha-pinene co-treated with Ozone] results in increased oxidation of RBM42 mRNA (PMID 32699268)
- [Air Pollutants results in increased abundance of [Acrolein co-treated with methacrylaldehyde co-treated with alpha-pinene co-treated with Ozone]] which results in increased oxidation of RBM42 mRNA (PMID 32699268)
- [Acrolein co-treated with methacrylaldehyde co-treated with alpha-pinene co-treated with Ozone] results in increased oxidation of RBM47 mRNA (PMID 32699268)
- [Air Pollutants results in increased abundance of [Acrolein co-treated with methacrylaldehyde co-treated with alpha-pinene co-treated with Ozone]] which results in increased oxidation of RBM47 mRNA (PMID 32699268)
- [Acrolein co-treated with methacrylaldehyde co-treated with Ozone] results in increased oxidation of RBMX mRNA (PMID 32845096)
- [Acrolein co-treated with methacrylaldehyde co-treated with alpha-pinene co-treated with Ozone] results in increased oxidation of RCC1 mRNA (PMID 32699268)
- [Air Pollutants results in increased abundance of [Acrolein co-treated with methacrylaldehyde co-treated with alpha-pinene co-treated with Ozone]] which results in increased oxidation of RCC1 mRNA (PMID 32699268)
- [Acrolein co-treated with methacrylaldehyde co-treated with alpha-pinene co-treated with Ozone] results in increased oxidation of RCOR3 mRNA (PMID 32699268)
- [Air Pollutants results in increased abundance of [Acrolein co-treated with methacrylaldehyde co-treated with alpha-pinene co-treated with Ozone]] which results in increased oxidation of RCOR3 mRNA (PMID 32699268)
- [Acrolein co-treated with methacrylaldehyde co-treated with alpha-pinene co-treated with Ozone] results in increased expression of and results in increased oxidation of RDX mRNA (PMID 32699268)
- [Acrolein co-treated with methacrylaldehyde co-treated with Ozone] results in increased expression of RDX mRNA (PMID 32845096)
- [Air Pollutants results in increased abundance of [Acrolein co-treated with methacrylaldehyde co-treated with alpha-pinene co-treated with Ozone]] which results in increased expression of and results in increased oxidation of RDX mRNA (PMID 32699268)
- [Acrolein co-treated with methacrylaldehyde co-treated with alpha-pinene co-treated with Ozone] results in increased oxidation of REEP2 mRNA (PMID 32699268)
- [Air Pollutants results in increased abundance of [Acrolein co-treated with methacrylaldehyde co-treated with alpha-pinene co-treated with Ozone]] which results in increased oxidation of REEP2 mRNA (PMID 32699268)
- [Acrolein co-treated with methacrylaldehyde co-treated with alpha-pinene co-treated with Ozone] results in decreased expression of REPIN1 mRNA (PMID 32699268)
- [Air Pollutants results in increased abundance of [Acrolein co-treated with methacrylaldehyde co-treated with alpha-pinene co-treated with Ozone]] which results in decreased expression of REPIN1 mRNA (PMID 32699268)
- [Acrolein co-treated with methacrylaldehyde co-treated with alpha-pinene co-treated with Ozone] results in increased expression of RERE mRNA (PMID 32699268)
- [Acrolein co-treated with methacrylaldehyde co-treated with Ozone] results in increased expression of RERE mRNA (PMID 32845096)
- [Air Pollutants results in increased abundance of [Acrolein co-treated with methacrylaldehyde co-treated with alpha-pinene co-treated with Ozone]] which results in increased expression of RERE mRNA (PMID 32699268)
- [Acrolein co-treated with methacrylaldehyde co-treated with alpha-pinene co-treated with Ozone] results in increased oxidation of RETSAT mRNA (PMID 32699268)
- [Air Pollutants results in increased abundance of [Acrolein co-treated with methacrylaldehyde co-treated with alpha-pinene co-treated with Ozone]] which results in increased oxidation of RETSAT mRNA (PMID 32699268)
- [Acrolein co-treated with methacrylaldehyde co-treated with alpha-pinene co-treated with Ozone] results in increased expression of REXO2 mRNA (PMID 32699268)
- [Air Pollutants results in increased abundance of [Acrolein co-treated with methacrylaldehyde co-treated with alpha-pinene co-treated with Ozone]] which results in increased expression of REXO2 mRNA (PMID 32699268)
- [Acrolein co-treated with methacrylaldehyde co-treated with alpha-pinene co-treated with Ozone] results in increased oxidation of REXO4 mRNA (PMID 32699268)
- [Air Pollutants results in increased abundance of [Acrolein co-treated with methacrylaldehyde co-treated with alpha-pinene co-treated with Ozone]] which results in increased oxidation of REXO4 mRNA (PMID 32699268)
- [Acrolein co-treated with methacrylaldehyde co-treated with alpha-pinene co-treated with Ozone] results in increased expression of REXO5 mRNA (PMID 32699268)
- [Air Pollutants results in increased abundance of [Acrolein co-treated with methacrylaldehyde co-treated with alpha-pinene co-treated with Ozone]] which results in increased expression of REXO5 mRNA (PMID 32699268)
- [Acrolein co-treated with methacrylaldehyde co-treated with Ozone] results in increased expression of RFNG mRNA (PMID 32845096)
- [Acrolein co-treated with methacrylaldehyde co-treated with alpha-pinene co-treated with Ozone] results in increased expression of RGS12 mRNA (PMID 32699268)
- [Acrolein co-treated with methacrylaldehyde co-treated with Ozone] results in increased expression of RGS12 mRNA (PMID 32845096)
- [Air Pollutants results in increased abundance of [Acrolein co-treated with methacrylaldehyde co-treated with alpha-pinene co-treated with Ozone]] which results in increased expression of RGS12 mRNA (PMID 32699268)
- [Acrolein co-treated with methacrylaldehyde co-treated with alpha-pinene co-treated with Ozone] results in increased oxidation of RHBDD2 mRNA (PMID 32699268)
- [Air Pollutants results in increased abundance of [Acrolein co-treated with methacrylaldehyde co-treated with alpha-pinene co-treated with Ozone]] which results in increased oxidation of RHBDD2 mRNA (PMID 32699268)
- [Acrolein co-treated with methacrylaldehyde co-treated with alpha-pinene co-treated with Ozone] results in increased oxidation of RHOBTB1 mRNA (PMID 32699268)
- [Air Pollutants results in increased abundance of [Acrolein co-treated with methacrylaldehyde co-treated with alpha-pinene co-treated with Ozone]] which results in increased oxidation of RHOBTB1 mRNA (PMID 32699268)
- [Acrolein co-treated with methacrylaldehyde co-treated with alpha-pinene co-treated with Ozone] results in increased oxidation of RHOC mRNA (PMID 32699268)
- [Air Pollutants results in increased abundance of [Acrolein co-treated with methacrylaldehyde co-treated with alpha-pinene co-treated with Ozone]] which results in increased oxidation of RHOC mRNA (PMID 32699268)
- [Acrolein co-treated with methacrylaldehyde co-treated with alpha-pinene co-treated with Ozone] results in increased expression of RHOT2 mRNA (PMID 32699268)
- [Air Pollutants results in increased abundance of [Acrolein co-treated with methacrylaldehyde co-treated with alpha-pinene co-treated with Ozone]] which results in increased expression of RHOT2 mRNA (PMID 32699268)
- [Acrolein co-treated with methacrylaldehyde co-treated with alpha-pinene co-treated with Ozone] results in increased oxidation of RIC8B mRNA (PMID 32699268)
- [Air Pollutants results in increased abundance of [Acrolein co-treated with methacrylaldehyde co-treated with alpha-pinene co-treated with Ozone]] which results in increased oxidation of RIC8B mRNA (PMID 32699268)
- [Acrolein co-treated with methacrylaldehyde co-treated with alpha-pinene co-treated with Ozone] results in decreased expression of RIF1 mRNA (PMID 32699268)
- [Acrolein co-treated with methacrylaldehyde co-treated with Ozone] results in increased oxidation of RIF1 mRNA (PMID 32845096)
- [Air Pollutants results in increased abundance of [Acrolein co-treated with methacrylaldehyde co-treated with alpha-pinene co-treated with Ozone]] which results in decreased expression of RIF1 mRNA (PMID 32699268)
- [Acrolein co-treated with methacrylaldehyde co-treated with alpha-pinene co-treated with Ozone] results in increased expression of RIMKLB mRNA (PMID 32699268)
- [Air Pollutants results in increased abundance of [Acrolein co-treated with methacrylaldehyde co-treated with alpha-pinene co-treated with Ozone]] which results in increased expression of RIMKLB mRNA (PMID 32699268)
- [Acrolein co-treated with methacrylaldehyde co-treated with alpha-pinene co-treated with Ozone] results in increased oxidation of RIOK1 mRNA (PMID 32699268)
- [Air Pollutants results in increased abundance of [Acrolein co-treated with methacrylaldehyde co-treated with alpha-pinene co-treated with Ozone]] which results in increased oxidation of RIOK1 mRNA (PMID 32699268)
- [Acrolein co-treated with methacrylaldehyde co-treated with Ozone] results in decreased expression of RMND5B mRNA (PMID 32845096)
- [Acrolein co-treated with methacrylaldehyde co-treated with alpha-pinene co-treated with Ozone] results in increased expression of RMP64 mRNA (PMID 32699268)
- [Air Pollutants results in increased abundance of [Acrolein co-treated with methacrylaldehyde co-treated with alpha-pinene co-treated with Ozone]] which results in increased expression of RMP64 mRNA (PMID 32699268)
- [Acrolein co-treated with methacrylaldehyde co-treated with alpha-pinene co-treated with Ozone] affects the expression of RNASEH2B mRNA (PMID 32699268)
- [Air Pollutants results in increased abundance of [Acrolein co-treated with methacrylaldehyde co-treated with alpha-pinene co-treated with Ozone]] which affects the expression of RNASEH2B mRNA (PMID 32699268)
- [Acrolein co-treated with methacrylaldehyde co-treated with alpha-pinene co-treated with Ozone] results in increased expression of RNASEH2C mRNA (PMID 32699268)
- [Air Pollutants results in increased abundance of [Acrolein co-treated with methacrylaldehyde co-treated with alpha-pinene co-treated with Ozone]] which results in increased expression of RNASEH2C mRNA (PMID 32699268)
- [Acrolein co-treated with methacrylaldehyde co-treated with alpha-pinene co-treated with Ozone] results in increased oxidation of RNASEL mRNA (PMID 32699268)
- [Air Pollutants results in increased abundance of [Acrolein co-treated with methacrylaldehyde co-treated with alpha-pinene co-treated with Ozone]] which results in increased oxidation of RNASEL mRNA (PMID 32699268)
- [Acrolein co-treated with methacrylaldehyde co-treated with alpha-pinene co-treated with Ozone] results in increased oxidation of RNF10 mRNA (PMID 32699268)
- [Air Pollutants results in increased abundance of [Acrolein co-treated with methacrylaldehyde co-treated with alpha-pinene co-treated with Ozone]] which results in increased oxidation of RNF10 mRNA (PMID 32699268)
- [Acrolein co-treated with methacrylaldehyde co-treated with alpha-pinene co-treated with Ozone] results in decreased expression of RNF103 mRNA (PMID 32699268)
- [Air Pollutants results in increased abundance of [Acrolein co-treated with methacrylaldehyde co-treated with alpha-pinene co-treated with Ozone]] which results in decreased expression of RNF103 mRNA (PMID 32699268)
- [Acrolein co-treated with methacrylaldehyde co-treated with Ozone] results in increased oxidation of RNF11 mRNA (PMID 32845096)
- [Acrolein co-treated with methacrylaldehyde co-treated with alpha-pinene co-treated with Ozone] results in increased oxidation of RNF123 mRNA (PMID 32699268)
- [Air Pollutants results in increased abundance of [Acrolein co-treated with methacrylaldehyde co-treated with alpha-pinene co-treated with Ozone]] which results in increased oxidation of RNF123 mRNA (PMID 32699268)
- [Acrolein co-treated with methacrylaldehyde co-treated with alpha-pinene co-treated with Ozone] results in increased expression of RNF13 mRNA (PMID 32699268)
- [Air Pollutants results in increased abundance of [Acrolein co-treated with methacrylaldehyde co-treated with alpha-pinene co-treated with Ozone]] which results in increased expression of RNF13 mRNA (PMID 32699268)
- [Acrolein co-treated with methacrylaldehyde co-treated with Ozone] results in decreased expression of RNF167 mRNA (PMID 32845096)
- [Acrolein co-treated with methacrylaldehyde co-treated with alpha-pinene co-treated with Ozone] results in increased oxidation of RNF31 mRNA (PMID 32699268)
- [Air Pollutants results in increased abundance of [Acrolein co-treated with methacrylaldehyde co-treated with alpha-pinene co-treated with Ozone]] which results in increased oxidation of RNF31 mRNA (PMID 32699268)
- [Acrolein co-treated with methacrylaldehyde co-treated with alpha-pinene co-treated with Ozone] results in increased expression of RNF4 mRNA (PMID 32699268)
- [Acrolein co-treated with methacrylaldehyde co-treated with Ozone] results in increased expression of RNF4 mRNA (PMID 32845096)
- [Air Pollutants results in increased abundance of [Acrolein co-treated with methacrylaldehyde co-treated with alpha-pinene co-treated with Ozone]] which results in increased expression of RNF4 mRNA (PMID 32699268)
- [Acrolein co-treated with methacrylaldehyde co-treated with alpha-pinene co-treated with Ozone] results in decreased expression of RNMT mRNA (PMID 32699268)
- [Air Pollutants results in increased abundance of [Acrolein co-treated with methacrylaldehyde co-treated with alpha-pinene co-treated with Ozone]] which results in decreased expression of RNMT mRNA (PMID 32699268)
- [Acrolein co-treated with methacrylaldehyde co-treated with alpha-pinene co-treated with Ozone] results in increased oxidation of RNPEP mRNA (PMID 32699268)
- [Air Pollutants results in increased abundance of [Acrolein co-treated with methacrylaldehyde co-treated with alpha-pinene co-treated with Ozone]] which results in increased oxidation of RNPEP mRNA (PMID 32699268)
- [Acrolein co-treated with methacrylaldehyde co-treated with alpha-pinene co-treated with Ozone] results in decreased expression of RO60 mRNA (PMID 32699268)
- [Air Pollutants results in increased abundance of [Acrolein co-treated with methacrylaldehyde co-treated with alpha-pinene co-treated with Ozone]] which results in decreased expression of RO60 mRNA (PMID 32699268)
- [Acrolein co-treated with methacrylaldehyde co-treated with alpha-pinene co-treated with Ozone] affects the expression of RPAP1 mRNA (PMID 32699268)
- [Acrolein co-treated with methacrylaldehyde co-treated with Ozone] results in increased expression of RPAP1 mRNA (PMID 32845096)
- [Air Pollutants results in increased abundance of [Acrolein co-treated with methacrylaldehyde co-treated with alpha-pinene co-treated with Ozone]] which affects the expression of RPAP1 mRNA (PMID 32699268)
- [Acrolein co-treated with methacrylaldehyde co-treated with Ozone] results in increased expression of RPE mRNA (PMID 32845096)
- [Acrolein co-treated with methacrylaldehyde co-treated with alpha-pinene co-treated with Ozone] results in increased expression of RPGRIP1L mRNA (PMID 32699268)
- [Air Pollutants results in increased abundance of [Acrolein co-treated with methacrylaldehyde co-treated with alpha-pinene co-treated with Ozone]] which results in increased expression of RPGRIP1L mRNA (PMID 32699268)
- [Acrolein co-treated with methacrylaldehyde co-treated with alpha-pinene co-treated with Ozone] results in increased expression of and results in increased oxidation of RPL10 mRNA (PMID 32699268)
- [Acrolein co-treated with methacrylaldehyde co-treated with Ozone] results in increased expression of RPL10 mRNA (PMID 32845096)
- [Air Pollutants results in increased abundance of [Acrolein co-treated with methacrylaldehyde co-treated with alpha-pinene co-treated with Ozone]] which results in increased expression of and results in increased oxidation of RPL10 mRNA (PMID 32699268)
- [Acrolein co-treated with methacrylaldehyde co-treated with alpha-pinene co-treated with Ozone] results in increased expression of RPL10A mRNA (PMID 32699268)
- [Air Pollutants results in increased abundance of [Acrolein co-treated with methacrylaldehyde co-treated with alpha-pinene co-treated with Ozone]] which results in increased expression of RPL10A mRNA (PMID 32699268)
- [Acrolein co-treated with methacrylaldehyde co-treated with alpha-pinene co-treated with Ozone] results in increased expression of RPL11 mRNA (PMID 32699268)
- [Air Pollutants results in increased abundance of [Acrolein co-treated with methacrylaldehyde co-treated with alpha-pinene co-treated with Ozone]] which results in increased expression of RPL11 mRNA (PMID 32699268)
- [Acrolein co-treated with methacrylaldehyde co-treated with alpha-pinene co-treated with Ozone] results in increased oxidation of RPL13 mRNA (PMID 32699268)
- [Acrolein co-treated with methacrylaldehyde co-treated with Ozone] results in increased oxidation of RPL13 mRNA (PMID 32845096)
- [Air Pollutants results in increased abundance of [Acrolein co-treated with methacrylaldehyde co-treated with alpha-pinene co-treated with Ozone]] which results in increased oxidation of RPL13 mRNA (PMID 32699268)
- [Acrolein co-treated with methacrylaldehyde co-treated with alpha-pinene co-treated with Ozone] results in increased oxidation of RPL15 mRNA (PMID 32699268)
- [Air Pollutants results in increased abundance of [Acrolein co-treated with methacrylaldehyde co-treated with alpha-pinene co-treated with Ozone]] which results in increased oxidation of RPL15 mRNA (PMID 32699268)
- [Acrolein co-treated with methacrylaldehyde co-treated with alpha-pinene co-treated with Ozone] results in increased oxidation of RPL17 mRNA (PMID 32699268)
- [Acrolein co-treated with methacrylaldehyde co-treated with Ozone] results in increased oxidation of RPL17 mRNA (PMID 32845096)
- [Air Pollutants results in increased abundance of [Acrolein co-treated with methacrylaldehyde co-treated with alpha-pinene co-treated with Ozone]] which results in increased oxidation of RPL17 mRNA (PMID 32699268)
- [Acrolein co-treated with methacrylaldehyde co-treated with alpha-pinene co-treated with Ozone] results in increased expression of RPL17-C18ORF32 mRNA (PMID 32699268)
- [Air Pollutants results in increased abundance of [Acrolein co-treated with methacrylaldehyde co-treated with alpha-pinene co-treated with Ozone]] which results in increased expression of RPL17-C18ORF32 mRNA (PMID 32699268)
- [Acrolein co-treated with methacrylaldehyde co-treated with alpha-pinene co-treated with Ozone] results in increased oxidation of RPL18 mRNA (PMID 32699268)
- [Acrolein co-treated with methacrylaldehyde co-treated with Ozone] results in decreased expression of RPL18 mRNA (PMID 32845096)
- [Air Pollutants results in increased abundance of [Acrolein co-treated with methacrylaldehyde co-treated with alpha-pinene co-treated with Ozone]] which results in increased oxidation of RPL18 mRNA (PMID 32699268)
- [Acrolein co-treated with methacrylaldehyde co-treated with Ozone] results in increased oxidation of RPL22 mRNA (PMID 32845096)
- [Acrolein co-treated with methacrylaldehyde co-treated with alpha-pinene co-treated with Ozone] results in increased expression of RPL27A mRNA (PMID 32699268)
- [Air Pollutants results in increased abundance of [Acrolein co-treated with methacrylaldehyde co-treated with alpha-pinene co-treated with Ozone]] which results in increased expression of RPL27A mRNA (PMID 32699268)
- [Acrolein co-treated with methacrylaldehyde co-treated with alpha-pinene co-treated with Ozone] results in increased oxidation of RPL29 mRNA (PMID 32699268)
- [Air Pollutants results in increased abundance of [Acrolein co-treated with methacrylaldehyde co-treated with alpha-pinene co-treated with Ozone]] which results in increased oxidation of RPL29 mRNA (PMID 32699268)
